Esrrb, estrogen-related receptor beta (Rattus norvegicus)
=========================================================

Lipid-related gene in the LIPID MAPS Proteome Database (LMP013173). Gene ID 299210. UniProt P11475.

Synonyms: Err2; Errb;
Alternate names: steroid hormone receptor ERR2; ERR-beta; estrogen receptor-like 2; estrogen-related receptor, beta; nuclear receptor subfamily 3 group B member 2;
Map Location: 6q31
Function: Nuclear receptor, may regulate ESR1 transcriptional activity. Induces the expression of PERM1 in the skeletal muscle (By similarity)
Ptm: Acetylated by PCAF/KAT2 (in vitro)
Similarity: Belongs to the nuclear hormone receptor family. NR3 subfamily
Similarity: Contains 1 nuclear receptor DNA-binding domain
Subcellular Location: Nucleus {ECO:0000255 PROSITE- ProRule:PRU00407}.
Subunit: Binds DNA as a monomer
KEGG pathways: Signaling pathways regulating pluripotency of stem cells
Reactome pathways: Gene Expression; Generic Transcription Pathway; Nuclear Receptor transcription pathway
GO function: RNA polymerase II distal enhancer sequence-specific DNA binding (IEA); sequence-specific DNA binding (ISS); sequence-specific DNA binding transcription factor activity (IEA); steroid binding (IEA); steroid hormone receptor activity (IEA); transcription coactivator activity (IEA); zinc ion binding (IEA)
GO process: embryonic placenta development (IEA); positive regulation of transcription from RNA polymerase II promoter (IEA); regulation of transcription, DNA-templated (ISS); stem cell maintenance (IEA); transcription, DNA-templated (IEA); trophectodermal cell proliferation (IEA); trophectodermal cellular morphogenesis (IEA)
GO component: nucleus (IEA)
Domains: Nuclear hormone receptor, ligand-binding; Nuclear hormone receptor, ligand-binding, core; Oestrogen receptor/oestrogen-related receptor; Oestrogen-related receptor; Steroid hormone receptor; Zinc finger, NHR/GATA-type; Zinc finger, nuclear hormone receptor-type